MNXR124002: Na+/ 2,3-Dioxo-L-gulonate symport (periplasm)

Reaction: Na(+) [side 1] + 2,3-dioxo-L-gulonate [side 1] = Na(+) [side 2] + 2,3-dioxo-L-gulonate [side 2]
Mass and charge balanced. Transport between compartments.
Compounds:
- Na(+) (MNXM27; chebi:29101), Na, charge 1, SMILES [Na+]
- 2,3-dioxo-L-gulonate (MNXM741619; chebi:57441), C6H7O7, charge -1, SMILES O=C([O-])C(=O)C(=O)[C@H](O)[C@@H](O)CO

The same reaction in each source database:
- BiGG 23DOGULNt4pp (Na+/ 2,3-Dioxo-L-gulonate symport (periplasm)): 2,3-Dioxo-L-gulonate [cytosol] + Sodium [cytosol] = Sodium [periplasm] + 2,3-Dioxo-L-gulonate [periplasm]
- MetaCyc TRANS-RXN0-235 (2,3-dioxo-L-gulonate:Na+ symport): Na+ [outside] + 2,3-didehydro-L-gulonate [outside] => Na+ [inside] + 2,3-didehydro-L-gulonate [inside]
- Rhea 28811: 2,3-dioxo-L-gulonate(in) + Na(+)(in) = 2,3-dioxo-L-gulonate(out) + Na(+)(out)
- ModelSEED rxn27377 (TRANS-RXN0-235.cp; 2,3-dioxo-L-gulonate:Na+ symport): Na+ [outside] + 2,3-Dioxo-L-gulonate [outside] = Na+ [inside] + 2,3-Dioxo-L-gulonate [inside]
